Pharmacological Modulation of Nrf2/HO-1 Signaling Pathway as a Therapeutic Target of Parkinson’s Disease
Pharmacological Modulation of Nrf2/HO-1 Signaling Pathway as a Therapeutic Target of Parkinson’s Disease. Yumin Wang, et al. Front Pharmacol. 2021;12:757161. PMC8650509, F6

SN neuron DA metabolism. In addition to the uptake of DA by the DA transporter (DAT) from outside, DAergic neurons in the SN produce DA under the action of tyrosine hydroxylase (TH) and aromatic amino acid decarboxylase (AADC) in the cytosol. The amino acid tyrosine is converted to L-dopa using TH, and the second L-dopa is converted to dopamine using AADC. The newly synthesized or taken up DA is immediately transported to and stored in the monoaminergic vesicles by VMAT-2, preventing the existence of free dopamine in the cytosol. Cytosolic DA oxidizes to dopamine o-quinone (DAQ), which is immediately cyclized to aminochrome, which induces mitochondrial dysfunction, endoplasmic reticulum stress (ERS), oxidative stress (OS), the aggregation of alpha-synuclein, and the dysfunction of protein degradation. Dopamine in the cytosol can be degraded by monoamine oxidase-mediated degradation to 3,4-dihydroxyphenylacetaldehyde (DOPAL), hydrogen peroxide, and ammonia, which is converted to 3,4-dihydroxyphenylacetic acid (DOPAC) by aldehyde dehydrogenase. DA can be taken up into glial cells and degraded by catechol-o-methyltransferase (CMOT) or monoamine oxidase (MAO) to form homovanillic acid (HVA).

Text mining of the figure suggests these Mus musculus genes: Th, Os, Comt
